Equation: galactarate + (E)-feruloyl-CoA = 2-O-[(E)-feruloyl]-D-galactarate + CoA
Participants:
- galactarate [galactarate(2−)]: CHEBI:16537; formula C6H8O8, charge -2; SMILES O=C([O-])[C@@H](O)[C@H](O)[C@H](O)[C@@H](O)C(=O)[O-]
- (E)-feruloyl-CoA [trans-feruloyl-CoA(4−)]: CHEBI:87305; formula C31H40N7O19P3S, charge -4; SMILES COc1cc(/C=C/C(=O)SCCNC(=O)CCNC(=O)[C@H](O)C(C)(C)COP(=O)([O-])OP(=O)([O-])OC[C@H]2O[C@@H](n3cnc4c(N)ncnc43)[C@H](O)[C@@H]2OP(=O)([O-])[O-])ccc1O
- 2-O-[(E)-feruloyl]-D-galactarate [2-(E)-O-feruloyl-D-galactarate(2−)]: CHEBI:58901; formula C16H16O11, charge -2; SMILES COc1cc(/C=C/C(=O)O[C@@H](C(=O)[O-])[C@@H](O)[C@@H](O)[C@H](O)C(=O)[O-])ccc1O
- CoA [coenzyme A(4−)]: CHEBI:57287; formula C21H32N7O16P3S, charge -4; SMILES CC(C)(COP(=O)([O-])OP(=O)([O-])OC[C@H]1O[C@@H](n2cnc3c(N)ncnc32)[C@H](O)[C@@H]1OP(=O)([O-])[O-])[C@@H](O)C(=O)NCCC(=O)NCCS
Reaction SMILES (left to right): O=C([O-])[C@@H](O)[C@H](O)[C@H](O)[C@@H](O)C(=O)[O-].COC1=C(O)C=CC(/C=C/C(=O)SCCNC(=O)CCNC(=O)[C@H](O)C(C)(C)COP(=O)([O-])OP(=O)([O-])OC[C@H]2O[C@@H](N3C=NC4=C3N=CN=C4N)[C@H](O)[C@@H]2OP(=O)([O-])[O-])=C1>>COC1=CC(/C=C/C(=O)O[C@@H](C(=O)[O-])[C@@H](O)[C@@H](O)[C@H](O)C(=O)[O-])=CC=C1O.CC(C)(COP(=O)([O-])OP(=O)([O-])OC[C@H]1O[C@@H](N2C=NC3=C2N=CN=C3N)[C@H](O)[C@@H]1OP(=O)([O-])[O-])[C@@H](O)C(=O)NCCC(=O)NCCS
Status: approved, chemically balanced.

Enzyme classification: EC 2.3.1.130, galactarate O-hydroxycinnamoyltransferase
Gene Ontology function: GO:0047169 galactarate O-hydroxycinnamoyltransferase activity
Cross-references: MetaCyc 2.3.1.130-RXN; KEGG R03727
Comment: Published in: Strack, D., Keller, H. and Weissenböck, G. Enzymatic-synthesis of hydroxycinnamic acid-esters of sugar acids and hydroaromatic acids by protein preparations from rye (Secale cereale) primary leaves. J. Plant Physiol. 131 (1987) 61–73.
Rhea entry RHEA:12997.
